kcnk1a (ZFIN:ZDB-GENE-070620-26)
Organism: Danio rerio
Type: Gene Ontology causal activity model

Annotated activities:
- kcnk1a acts causally upstream of or within heart process [mutant phenotype: PMID 27103460]
- kcnk1a has outward rectifier potassium channel activity [direct assay: PMID 21963410]
- kcnk1a has potassium channel activity [direct assay: PMID 27103460]